Organism: Bacillus subtilis 168
Source: SubtiWiki

Genes in order:
1. yosX (BSU_19970): unknown
2. yotB (BSU_19940): unknown
3. yotC (BSU_19930): unknown
4. yotD (BSU_19920): unknown
5. yotE (BSU_19910): unknown
6. yotF (BSU_19900): unknown
7. yotG (BSU_19890): unknown
8. yotH (BSU_19880): unknown
9. yotI (BSU_19870): unknown
10. yotJ (BSU_19860): unknown
11. yotK (BSU_19850): unknown
12. yotM (BSU_19830): unknown
13. sprB (BSU_19820): recombination directionality factor for the excision of the SP-beta prophage

Repressed by: csoR, mrpR
Sigma factor: sigA, sigE, sigK

Operon: yosX to sprB operon
